pyridoxal 5'-phosphate salvage pathway

Organism: Mus musculus
Source: MouseCyc (gene list; steps from MetaCyc)

Identifier: PLPSAL-PWY
Synonyms: vitamin B6 salvage I
Pathway class: Vitamin B6 Biosynthesis
Part of: superpathway of pyridoxal 5'-phosphate biosynthesis and salvage
Expected taxonomic range: Metazoa; Fungi; Bacteria; Viridiplantae
References: PMID 323431, 8764513, 9537380

Summary (from the reference record of this pathway):
Pyridoxal 5'-phosphate (PLP), a coenzyme for many enzymes that participate in amino acid and glycogen metabolism, can be synthesized de novo and by salvage pathways from pyridoxal, pyroxidine and pyridoxamine that might be present in the environment.

In this pathway PLP is synthesized by a salvage pathway from pyridoxal, pyroxidine and pyridoxamine, which are taken up from the environment and utilized.

Reaction steps:
1. H+ + NADPH + pyridoxal <=> NADP+ + pyridoxine (EC 1.1.1.65; PYRIDOXINE-4-DEHYDROGENASE-RXN)
2. ATP + pyridoxine => H+ + ADP + pyridoxine 5'-phosphate (EC 2.7.1.35; PNKIN-RXN)
3. dioxygen + pyridoxine 5'-phosphate => hydrogen peroxide + pyridoxal 5'-phosphate (EC 1.4.3.5; PNPOXI-RXN)
4. ATP + pyridoxamine => H+ + ADP + pyridoxamine 5'-phosphate (EC 2.7.1.35; PYRAMKIN-RXN)
5. dioxygen + H2O + pyridoxamine 5'-phosphate => ammonium + hydrogen peroxide + pyridoxal 5'-phosphate (EC 1.4.3.5; PMPOXI-RXN)
6. pyridoxal + ATP => pyridoxal 5'-phosphate + H+ + ADP (EC 2.7.1.35; PYRIDOXKIN-RXN)

Genes (2): Pnpo, Pdxk
